Nogales2020 - Genome-scale metabolic network of Pseudomonas putida (iJN1462) (BioModels BIOMD0000001093): Polycyclic aromatic hydrocarbon degradation
Organism: Pseudomonas putida
1 reaction and 2 genes.
The model assigns no subsystems; reactions are grouped by the KEGG pathway of their KEGG reaction, so a group may be only a fragment of its pathway.

- 3,4-Dihydroxybenzoate + O2 → Cis,cis-Butadiene-1,2,4-tricarboxylate + 2 H+ in the cytosol. Protocatechuate 3 4 dioxygenase (EC 1.13.11.3), encoded by pcaG [PP_4655] and pcaH [PP_4656].

Genes: pcaG, pcaH